Pathway figure: IPA canonical pathway analysis and molecular activity of genes regulated by p53 in response to OT in differentiated SH-SY5Y cells
Paper: Thiamine antagonists trigger p53-dependent apoptosis in differentiated SH-SY5Y cells. Sergiy Chornyy, et al. Sci Rep. 2017;7:10632. PMC5587765, F3
Text mining of the figure suggests these Homo sapiens genes: TNF, FAS, MAP3K5, CASP8, BID, BAX, BAD, ENDOG, HTRA2, CYCS, DIABLO, APAF1, GAS1, BIRC2, CASP9, GADD45A, CASP3, DAPK1, DFFA, CASP7, ROCK1, ID1, DDIT3, PRODH
Text mining of the figure suggests these Mus musculus genes: Fasl, Tnf, Fas, Map3k5, Casp8, Bid, Bax, Bad, Endog, Htra2, Cycs, Diablo, Apaf1, Gas1, Birc2, Casp9, Gadd45a, Casp3, Dapk1, Dffa, Casp7, Rock1, Id1, Ddit3, Prodh

Caption: IPA canonical pathway analysis and molecular activity of genes regulated by p53 in response to OT in differentiated SH-SY5Y cells. Red denotes detected upregulation, green - detected downregulation. The molecular activity prediction tool was used to simulate the effect on p53 on gene expression. Correspondently, orange showed predicted upregulation, and blue - predicted downregulation. The pathway reconstructed using IPA pathway builde.
